TMCO5B (Homo sapiens): relations recorded in Comparative Toxicogenomics Database
Gene-to-gene relations here were derived automatically, often by joining two papers through a shared chemical. They need not mean that one gene acts on the other.

TMCO5B has its expression controlled by NOG [PMID 27188386].
TMCO5B is affected by dorsomorphin [PMID 27188386]; phenylmercury acetate [PMID 26272509, 27188386].